DDIT4L (DNA-damage-inducible transcript 4-like)
Signalling relations curated in SPIKE. Organism: Homo sapiens.

Interacts with: SNRPG (IP) [PMID 16189514]